IL7-mediated signaling pathway (Human)
GO-CAM causal activity model. Organism: Homo sapiens.

Activities:
1. cytokine activity, enabled by IL7 [PMID 25870237]
   input: IL7R [PMID 25870237]
   occurs in: extracellular region [PMID 25870237]
   part of: interleukin-7-mediated signaling pathway [PMID 25870237]
   directly positively regulates (+) step 2 (IL7R interleukin-7 receptor activity) [PMID 25870237]

2. interleukin-7 receptor activity, enabled by IL7R [PMID 8128231]
   input: JAK1 [PMID 10702271]
   occurs in: plasma membrane [PMID 8128231]
   part of: interleukin-7-mediated signaling pathway [PMID 8128231]
   directly positively regulates (+) step 5 (IL2RG coreceptor activity) [PMID 8128231]; step 3 (JAK1 protein tyrosine kinase activity) [PMID 10702271]

3. protein tyrosine kinase activity, enabled by JAK1 [PMID 10702271]
   occurs in: plasma membrane [PMID 10702271]
   part of: interleukin-7-mediated signaling pathway [PMID 20974963]
   directly positively regulates (+) step 4 (STAT1 DNA-binding transcription factor activity) [PMID 10702271]

4. DNA-binding transcription factor activity, enabled by STAT1 [PMID 10973496]
   occurs in: nucleus [PMID 15322115]
   part of: interleukin-7-mediated signaling pathway [PMID 29202461]

5. coreceptor activity, enabled by IL2RG [PMID 8128231]
   input: JAK3 [PMID 7973659]
   occurs in: plasma membrane [PMID 8128231]
   part of: interleukin-7-mediated signaling pathway [PMID 8128231]
   directly positively regulates (+) step 6 (JAK3 protein tyrosine kinase activity) [PMID 7973659]

6. protein tyrosine kinase activity, enabled by JAK3 [PMID 7973659]
   occurs in: cytoplasmic side of plasma membrane [PMID 7973659]
   part of: interleukin-7-mediated signaling pathway [PMID 9182906]
   directly positively regulates (+) step 7 (STAT5A DNA-binding transcription factor activity) [PMID 7973659]

7. DNA-binding transcription factor activity, enabled by STAT5A [PMID 20974963]
   occurs in: nucleus [PMID 20974963]
   part of: interleukin-7-mediated signaling pathway [PMID 20974963]

Gene products: IL2RG, IL7, IL7R, JAK1, JAK3, STAT1, STAT5A